ADA complex
Organism: Saccharomyces cerevisiae S288C
Complex Portal accession: CPX-608
Also called: Ada2/Gcn5/Ada3 transcription activator complex; ADA histone acetyltransferase complex; ADA HAT complex

Chromatin remodelling complex that primarily acetylates nucleosomal histones H3 and H2B. May not participate directly in transcription. ADA2 is thought to potentiate GCN5 catalytic activity and ADA3 to facilitate nucleosomal acetylation and an expanded lysine specificity. Shares the HAT module of ADA2-GCN5-NGG1-SGF29 with the related SAGA complex (CPX-656).

Gene Ontology: ADA complex (GO:0140671); histone acetyltransferase activity (GO:0004402); regulation of transcription by RNA polymerase II (GO:0006357); nucleus (GO:0005634)

Components:
1. SGF29 (SAGA complex subunit SGF29, UniProt P25554)
2. AHC2 (ADA histone acetyltransferase complex component 2, UniProt P25649)
3. NGG1 (SAGA complex subunit NGG1, UniProt P32494)
4. ADA2 (SAGA complex subunit ADA2, UniProt Q02336)
5. GCN5 (Histone acetyltransferase GCN5, UniProt Q03330)
6. AHC1 (Protein AHC1, UniProt Q12433)

EC: 2.3.1.48
Rhea reactions: RHEA:45948
Evidence: physical interaction evidence used in manual assertion (ECO:0000353); intact:EBI-1188686
References: PMID 10839822, PMID 10490601, PMID 21734642, PMID 28964624